Ribose-phosphate pyrophosphokinase 1 (gene PRPS1, UniProt Q2HJ58, BMDBP00482)

Organism: Bos taurus
Type: enzyme
EC: 2.7.6.1
General function: Nucleotide transport and metabolism
Specific function: Catalyzes the synthesis of phosphoribosylpyrophosphate (PRPP) that is essential for nucleotide synthesis.

Reactions
D-Ribose 5-phosphate + Adenosine triphosphate <=> Phosphoribosyl pyrophosphate + Adenosine monophosphate

Associated metabolites
Phosphoribosyl pyrophosphate; Magnesium; D-Ribose 5-phosphate

Pathways
5-phospho-alpha-D-ribose 1-diphosphate biosynthesis; 5-phospho-alpha-D-ribose 1-diphosphate from D-ribose 5-phosphate (route I): step 1/1; Metabolic intermediate biosynthesis